RHEA:63540: neurotensin + H2O = neurotensin-(1-12) + L-leucine

Left side:
- neurotensin [neurotensin(1+)]: CHEBI:147362; formula C78H122N21O20, charge 1; SMILES CC[C@H](C)[C@H](NC(=O)[C@H](Cc1ccc(O)cc1)NC(=O)[C@@H]1CCCN1C(=O)[C@H](CCCNC(N)=[NH2+])NC(=O)[C@H](CCCNC(N)=[NH2+])NC(=O)[C@@H]1CCCN1C(=O)[C@H](CCCC[NH3+])NC(=O)[C@H](CC(N)=O)NC(=O)[C@H](CCC(=O)[O-])NC(=O)[C@H](Cc1ccc(O)cc1)NC(=O)[C@H](CC(C)C)NC(=O)[C@@H]1CCC(=O)N1)C(=O)N[C@@H](CC(C)C)C(=O)[O-]
- H2O [water]: CHEBI:15377; formula H2O, charge 0; SMILES O
Right side:
- neurotensin-(1-12) [neurotensin (1-12)(1+)]: CHEBI:147363; formula C72H111N20O19, charge 1; SMILES CC[C@H](C)[C@H](NC(=O)[C@H](Cc1ccc(O)cc1)NC(=O)[C@@H]1CCCN1C(=O)[C@H](CCCNC(N)=[NH2+])NC(=O)[C@H](CCCNC(N)=[NH2+])NC(=O)[C@@H]1CCCN1C(=O)[C@H](CCCC[NH3+])NC(=O)[C@H](CC(N)=O)NC(=O)[C@H](CCC(=O)[O-])NC(=O)[C@H](Cc1ccc(O)cc1)NC(=O)[C@H](CC(C)C)NC(=O)[C@@H]1CCC(=O)N1)C(=O)[O-]
- L-leucine [L-leucine zwitterion]: CHEBI:57427; formula C6H13NO2, charge 0; SMILES CC(C)C[C@H]([NH3+])C(=O)[O-]
Reaction SMILES (left to right): CC[C@H](C)[C@H](NC(=O)[C@H](CC1=CC=C(O)C=C1)NC(=O)[C@@H]1CCCN1C(=O)[C@H](CCCNC(N)=[NH2+])NC(=O)[C@H](CCCNC(N)=[NH2+])NC(=O)[C@@H]1CCCN1C(=O)[C@H](CCCC[NH3+])NC(=O)[C@H](CC(N)=O)NC(=O)[C@H](CCC(=O)[O-])NC(=O)[C@H](CC1=CC=C(O)C=C1)NC(=O)[C@H](CC(C)C)NC(=O)[C@@H]1CCC(=O)N1)C(=O)N[C@@H](CC(C)C)C(=O)[O-].[H]O[H]>>CC[C@H](C)[C@H](NC(=O)[C@H](CC1=CC=C(O)C=C1)NC(=O)[C@@H]1CCCN1C(=O)[C@H](CCCNC(N)=[NH2+])NC(=O)[C@H](CCCNC(N)=[NH2+])NC(=O)[C@@H]1CCCN1C(=O)[C@H](CCCC[NH3+])NC(=O)[C@H](CC(N)=O)NC(=O)[C@H](CCC(=O)[O-])NC(=O)[C@H](CC1=CC=C(O)C=C1)NC(=O)[C@H](CC(C)C)NC(=O)[C@@H]1CCC(=O)N1)C(=O)[O-].CC(C)C[C@H]([NH3+])C(=O)[O-]
Status: approved, chemically balanced.

Enzymes curated in Swiss-Prot (6 proteins, 6 organisms):
- Homo sapiens (Human): ACE2, Angiotensin-converting enzyme 2 (Q9BYF1; physiological direction left-to-right; experimental; PMID:10969042)
- Bos taurus (Bovine): ACE2, Angiotensin-converting enzyme 2 (Q58DD0; physiological direction left-to-right; by similarity)
- Felis catus (Cat) (Felis silvestris catus): ACE2, Angiotensin-converting enzyme 2 (Q56H28; physiological direction left-to-right; by similarity)
- Mus musculus (Mouse): Ace2, Angiotensin-converting enzyme 2 (Q8R0I0; physiological direction left-to-right; by similarity)
- Pongo abelii (Sumatran orangutan) (Pongo pygmaeus abelii): ACE2, Angiotensin-converting enzyme 2 (Q5RFN1; physiological direction left-to-right; by similarity)
- Rattus norvegicus (Rat): Ace2, Angiotensin-converting enzyme 2 (Q5EGZ1; physiological direction left-to-right; by similarity)

Literature: PMID:10969042
